Organism: not recorded

Reactions catalysed:
11-cis-Retinol + Acetyl-CoA => Retinyl palmitate + Coenzyme A
Vitamin A + Acetyl-CoA => Retinyl ester + Coenzyme A

Enzyme or complex: Diacylglycerol O-acyltransferase 1 (O-acyltransferase, UniProt Q8K1M9)